Receptor: Met+Plxnb1
Organism: Mus musculus

Ligands in cell-cell communication lists:
- Sema4d (Semaphorin-4D): listed by Baccin 2020; membrane ligand; curators' verdict: correct; PMID 22189792